Lpin3 (MGI:MGI:1891342)
Organism: Mus musculus
Type: Gene Ontology causal activity model

Annotated activities:
- Lpin3 has phosphatidate phosphatase activity [direct assay: PMID 17158099]
Other statements:
- Lpin3 (located in nucleus) [sequence alignment: PMID 11138012]